Organism: Homo sapiens
Source: CORUM
Cell line: HEK293 cells, kidney
Purification: two hybrid; coimmunoprecipitation; pull down
Reference: PMID 15304510

Subunits (2):
- PDZK1 (PDZ domain containing 1): Na(+)/H(+) exchange regulatory cofactor NHE-RF3
- SLC22A12 (solute carrier family 22 member 12): Solute carrier family 22 member 12

Complex: PDZK1-SLC22A12 complex
URAT1 (SLC22A12) transport activity increases in the presence of PDZK1.
Functions: positive regulation of organic acid transport; regulation of monoatomic anion transport
